# N1a-N1b:*-P1b:C2c-C2c
KEGG reaction class RC00203 (atom-type changes at the reaction centre, the different atoms and the matched atoms)

Substrate-product pairs
  L-Arginine / L-Arginine phosphate
  Agmatine / Phosphoagmatine
  Creatine / Phosphocreatine
  Guanidinoacetate / Phosphoguanidinoacetate
  Protein-L-arginine / Protein N(omega)-phospho-L-arginine
  D-Lombricine / N-Phospho-D-lombricine
  Taurocyamine / N-Phosphotaurocyamine
  Hypotaurocyamine / N-Phosphohypotaurocyamine
  Guanidinoethyl methyl phosphate / N'-Phosphoguanidinoethyl methyl phosphate
  Lombricine / N-Phospholombricine

Reactions
  ATP + L-Arginine <=> ADP + L-Arginine phosphate (R00554)
  ATP + Agmatine <=> ADP + Phosphoagmatine (R01417)
  ATP + Creatine <=> ADP + Phosphocreatine (R01881)
  Phosphocreatine + H2O <=> Creatine + Orthophosphate (R01882)
  ATP + Guanidinoacetate <=> ADP + Phosphoguanidinoacetate (R02575)
  ATP + D-Lombricine <=> ADP + N-Phospho-D-lombricine (R03691)
  ATP + Taurocyamine <=> ADP + N-Phosphotaurocyamine (R03785)
  ATP + Hypotaurocyamine <=> ADP + N-Phosphohypotaurocyamine (R03939)
  ATP + Guanidinoethyl methyl phosphate <=> ADP + N'-Phosphoguanidinoethyl methyl phosphate (R04388)
  ATP + Lombricine <=> ADP + N-Phospholombricine (R06976)
  ATP + Protein-L-arginine <=> ADP + Protein N(omega)-phospho-L-arginine (R11090)
  Protein N(omega)-phospho-L-arginine + H2O <=> Protein-L-arginine + Orthophosphate (R11095)

Pathways
  Arginine and proline metabolism (rn00330)
  Taurine and hypotaurine metabolism (rn00430)
  D-Amino acid metabolism (rn00470)
  Metabolic pathways (rn01100)

Orthologs
  creatine kinase [EC:2.7.3.2] (K00933)
  arginine kinase [EC:2.7.3.3] (K00934)
  protein arginine kinase [EC:2.7.14.1] (K19405)
  lombricine kinase [EC:2.7.3.5] (K25364)
  creatine kinase M-type [EC:2.7.3.2] (K27382)
